FBXO24 (Homo sapiens): relations recorded in Comparative Toxicogenomics Database

FBXO24 is affected by 17beta-estradiol [PMID 31614463]; 2,2',4,4',5,5'-hexachlorobiphenyl [PMID 23146750]; 2,2',4,4'-Tetrabromodiphenyl ether [PMID 23146750]; 3,3',4,4',5-pentachlorobiphenyl [PMID 23146750]; 4,4'-sulfonyldiphenol [PMID 31601247]; N(alpha)-methyl-L-tryptophan [PMID 31054353]; S-(1,2-dichlorovinyl)-L-cysteine [PMID 35811015]; aflatoxin B1 [PMID 22100608]; bisphenol A [PMID 23146750, 25181051]; cyclosporin A [PMID 20106945]; fulvestrant [PMID 31601247]; paracetamol [PMID 26690555]; perfluorooctanoic acid [PMID 23146750]; propanal [PMID 26079696]; triclosan [PMID 30510588]; urethane [PMID 28818685]; valproic acid [PMID 29154799].